Organism: Blochmanniella pennsylvanica (strain BPEN)

Sub-pathway: oxaloacetate from (S)-malate (quinone route)
Step 1 of 1: Probable malate:quinone oxidoreductase, gene mqo (BPEN_548), UniProt Q492E3, EC 1.1.5.4
  (S)-malate + a quinone = a quinol + oxaloacetate [RHEA:46012]
  Cofactors: FAD
  Evidence for the pathway: by sequence model

Pathway: tricarboxylic acid cycle (carbohydrate metabolism) in Blochmanniella pennsylvanica (strain BPEN).
